Organism: Homo sapiens
Assembly: Heterotetramer

Components:
- RBX1 (E3 ubiquitin-protein ligase RBX1, UniProt P62877), 1 copy
- SKP1 (S-phase kinase-associated protein 1, UniProt P63208), 1 copy
- CUL1 (Cullin-1, UniProt Q13616), 1 copy
- FBXO22 (F-box only protein 22, UniProt Q8NEZ5), 1 copy

EC: 2.3.2.32
PDB structures: 1LDJ
Evidence: biological system reconstruction evidence based on inference from background scientific knowledge used in manual assertion (ECO:0005547)
References: PMID 34445249, PMID 15520277

Complex: SCF E3 ubiquitin ligase complex, FBXO22 variant
Complex Portal accession: CPX-7962
Also called: SCF-FBXO22 complex; CRL1-FBXO22 complex; SCF-FBX22 complex

E3 ubiquitin ligase which catalyzes the transfer of ubiquitin from an E2 enzyme to a substrate bound to a substrate receptor by promoting the formation of an isopeptide bond between the Ub carboxy-terminus and specific lysine side chains on the substrate.

Properties: The cullin protein (CUL1) acts as an assembly factor that provides a scaffold for assembly of a RING box-domain protein (RBX1), the adaptor protein (SKP1) and a substrate receptor. CUL1 consists of an N-terminal helical region that adopts a long stalk-like structure and binds the SKP1-F box protein, and a C-terminal globular domain that binds RBX1. CUL1 binds the SKP1-F box protein complex through the N-terminal portion of its first cullin repeat interacting with both SKP1 and the F-box motif

Gene Ontology: SCF ubiquitin ligase complex (GO:0019005); SCF-dependent proteasomal ubiquitin-dependent protein catabolic process (GO:0031146); ubiquitin binding (GO:0043130); ubiquitin protein ligase activity (GO:0061630)